Parietal lobes
Organism: Homo sapiens
Source: UniProt tissue, tissue

Members (3):
- DIP2B, PTGES2, SLC29A1